MNXR104496: Spermidine transport

Reaction: PMF (MNXM01) [side 1] + spermidine (MNXM124) [side 1] = PMF (MNXM01) [side 2] + spermidine (MNXM124) [side 2]
Mass and charge balanced. Transport between compartments.
Compounds:
- PMF (MNXM01; mnx:PMF), H, charge 1, SMILES [H+]
- spermidine (MNXM124; chebi:57834), C7H22N3, charge 3, SMILES [NH3+]CCCC[NH2+]CCC[NH3+]

The same reaction in each source database:
- BiGG SPMDt2 (Spermidine transport): H+ [cytosol] + Spermidine [cytosol] = H+ [extracellular] + Spermidine [extracellular]
- BiGG SPMDt2pp (Spermidine transport in via proton symport): H+ [cytosol] + Spermidine [cytosol] = H+ [periplasm] + Spermidine [periplasm]
- BiGG SPMDtmi (Spermidine:proton symporter (irreversible), mitochondria): H+ [mitochondrion] + Spermidine [mitochondrion] = H+ [cytosol] + Spermidine [cytosol]
- ModelSEED rxn09660 (Transport of spermidine, extracellular; Transport of spermidine; U172; spermidine transport in via proton symport; spermidine:proton symporter (irreversible)): H+ [outside] + Spermidine [outside] = H+ [inside] + Spermidine [inside]
- ModelSEED rxn34532 (spermidine:proton symporter (irreversible), mitochondria; R_SPMDtmi; Transport of spermidine; spermidine transport in via proton symport; spermidine:proton symporter (irreversible)): H+ [inside] + Spermidine [inside] = H+ [outside] + Spermidine [outside]
- VMH SPMDt2: h [extracellular] + Spermidine [extracellular] => h [cytosol] + Spermidine [cytosol]
